Set: G2-LIKE_TRANSCRIPTION_FACTOR_FAMILY
Species: Arabidopsis thaliana
Database: PlantGSEA
Description: G2-like Transcription Factor Family
Collection: other

Genes (40):
APL, APRR2, AT1G14600, AT1G25550, AT1G49560, AT1G68670, AT1G69580, AT2G01060, AT2G02060, AT2G03500, AT2G06020, AT2G20400, AT2G40260, AT2G42660, AT3G04450, AT3G10760, AT3G12730, AT3G13040, AT3G24120, AT3G25790, AT4G04580, AT4G37180, AT5G05090, AT5G06800, AT5G45580,
ATS, BOA, GLK2, GPRI1, HRS1, KAN, KAN2, KAN3, MYBC1, MYR1, MYR2, PCL1, PHL1, PHR1, UNE16
